Possible Homo sapiens genes, matched automatically to the figure's text: PRKAA1, PRKAA2, PRKAB1, PRKAB2, PRKAG1, PRKAG2, PRKAG3, MTOR, RPTOR, CD36, FAT1

Caption: Metformin-mediated metabolic reprogramming via adenosine monophosphate-activated protein kinase/mechanistic target of rapamycin complex 1 pathway. This diagram illustrates the core mechanisms by which metformin exerts its metabolic benefits in obesity and type 2 diabetes. Metformin activates adenosine monophosphate-activated protein kinase, a key energy sensor that downregulates anabolic processes and promotes catabolism. Activated adenosine monophosphate-activated protein kinase inhibits the mechanistic target of rapamycin complex 1, thereby suppressing hepatic gluconeogenesis and lipogenesis while enhancing fatty acid oxidation. These actions collectively contribute to reduced hepatic glucose output, decreased lipid accumulation, and diminished visceral fat mass. Moreover, through its impact on adipocyte metabolism and inflammation, metformin supports insulin sensitivity and improves adipose tissue function. AMPK: Adenosine monophosphate-activated protein kinase; mTORC1: Mechanistic target of rapamycin complex 1
Paper: Targeting adipose remodeling: Synergistic mechanisms of drugs and adipose-derived stem cells in obese type 2 diabetes mellitus. Cheng Luo, et al. World J Stem Cells. 2025 Nov 26;17(11). PMC12679234, F2
Pathway figure: Metformin-mediated metabolic reprogramming via adenosine monophosphate-activated protein kinase/mechanistic target of rapamycin complex 1 pathway
